SSB (Homo sapiens): relations recorded in PhosphoSitePlus

SSB has its phosphorylation controlled by AKT1 [PMID 20736484, 21983960, 23312004, 24719451, 25520193, 27251275 and 1 more]; CSNK2A1 [PMID 9054510, 10542060, 10715123, 10983981, 12691262, 14636586 and 69 more].